EAF2: pathway-derived functional interactions
Reactome functional interaction network. Organism: Homo sapiens.

EAF2 is acted on by [catalysis, same complex, shared input] CCNK, CCNT1, CCNT2, CDK9.
EAF2 is acted on by [expression control] CEBPB, EP300, FOS, JUN, JUND, MAX.
EAF2 is functionally linked, without direction, to [same complex, shared input] AFF4, CCNH, CDC73, CDK7, CTDP1, CTR9, EAF1, ELL, ELOA, ELOA2, ELOB, ELOC, ERCC2, ERCC3, GTF2F1, GTF2F2, GTF2H1, GTF2H2, GTF2H3, GTF2H4, GTF2H5, IWS1, LEO1, MLLT1, MLLT3, MNAT1, NELFA, NELFB, NELFCD, NELFE, PAF1, POLR2A, POLR2B, POLR2C, POLR2D, POLR2E, POLR2F, POLR2G, POLR2H, POLR2I, POLR2J, POLR2K, POLR2L, RTF1, SKIC8, SSRP1, SUPT16H, SUPT4H1, SUPT5H, SUPT6H, TCEA1.
EAF2 is functionally linked, without direction, to [shared input] NCBP1, NCBP2.